Reaction: 2-cis,4-trans-xanthoxin [side 1] = 2-cis,4-trans-xanthoxin [side 2]
Mass and charge balanced. Transport between compartments.
Compounds:
- 2-cis,4-trans-xanthoxin (MNXM726697; chebi:32304), C15H22O3, charge 0, SMILES CC(=C/C=O)/C=C/[C@@]12O[C@]1(C)C[C@@H](O)CC2(C)C

The same reaction in each source database:
- ModelSEED: Xanthoxin [inside] = Xanthoxin [outside]

Names: TR_met627_c_p

Source identifiers: ModelSEED rxn32716
MetaNetX MNXR180207
